Pathway figure: The citric acid cycle pathway (reprinted from KEGG )
Paper: Using blood gene signatures for assessing effects of exposure to perfluoroalkyl acids (PFAAs) in humans: the NOWAC postgenome study. Charlotta Rylander, et al. Int J Mol Epidemiol Genet. 2011 Aug 30;2(3):207-216. PMC3166148, F3
Candidate Homo sapiens genes, from OCR of the figure and alias matching: PDHB, MDH1, ACO2, SUCLA2, SUCLG2

Caption: The citric acid cycle pathway (reprinted from KEGG []). Up-regulated core genes in the “PFOS high” group are marked with a green star. Down-regulated core genes are marked with a red star.
